PPP6R1 (protein phosphatase 6, regulatory subunit 1)
Signalling relations curated in SPIKE. Organism: Homo sapiens.

Interacts with: ANKRD28 (IP) [PMID 18186651]; NFKBIE (Y2H) [PMID 14743216, 17145710]